microRNA: hsa-miR-367-5p
Species: Homo sapiens
Database: miRTarBase
Content: experimentally tested microRNA to target interactions; genes are those of the organism named

Repressed targets with strong evidence (1):
- RYR3 (ryanodine receptor 3): Luciferase reporter assay, qRT-PCR; PMID 26309413

Weak evidence from HITS-CLIP, PMID 19536157 (5):
- CYYR1 (cysteine and tyrosine rich 1)
- NR2F6 (nuclear receptor subfamily 2 group F member 6)
- ARMC10 (armadillo repeat containing 10)
- ZFP30 (ZFP30 zinc finger protein)
- BTD (biotinidase)

Weak evidence from HITS-CLIP, PMID 21572407 (8):
- MED29 (mediator complex subunit 29)
- ANKRD36 (ankyrin repeat domain 36)
- SLC25A12 (solute carrier family 25 member 12)
- FANCC (FA complementation group C)
- GPR155 (G protein-coupled receptor 155)
- THAP6 (THAP domain containing 6)
- COL13A1 (collagen type XIII alpha 1 chain)
- ST3GAL1 (ST3 beta-galactoside alpha-2,3-sialyltransferase 1)

Weak evidence from HITS-CLIP, PMID 23313552 (6):
HNRNPA1, HNRNPA1L2, RTN3, C5orf15, KCNA7, KIAA1143

Weak evidence from HITS-CLIP, PMID 23824327 (80):
GBP6 DUSP18 MRNIP UBE2V2 CRK MCM8 RPS6KA5 NFX1 CDH13 PLAAT3 LILRA2 UBE2G2 DPY19L4 ARHGEF5 TSHZ2 BAMBI MYH11 CD226 IL2RA DZIP1L LRRC2 CD300E ORAI2 TCEANC2 GP2
GATAD1 SLC1A5 CDK4 PTCD3 MRI1 HSD17B12 SLC16A1 MKLN1 HS3ST1 MTO1 CCS ZNF829 RMP24 MAPK14 DGKE ANO8 HYCC2 PLXDC2 GPR45 PRR23A CEP128 ELP2 TAS2R5 SBNO1 DFFA
GK5 F2RL1 C1orf50 FOXP1 GSR PEX26 IKZF3 IBA57 RBBP4 ESF1 SNAP29 MTAP RNF170 WSCD2 TEP1 ERVMER34-1 UNC13A SLC35E2B KDELR1 RGS9BP ESYT2 OLA1 DCTN6 RBM23 CENPM
PIWIL1 CNKSR3 IYD LRCH3 METTL27

Weak evidence from HITS-CLIP, PMID 27418678 (22):
- PRKAR2A (protein kinase cAMP-dependent type II regulatory subunit alpha)
- PTPN14 (protein tyrosine phosphatase non-receptor type 14)
- CRPPA (CDP-L-ribitol pyrophosphorylase A)
- EXOC3-AS1 (EXOC3 antisense RNA 1)
- PTPN2 (protein tyrosine phosphatase non-receptor type 2)
- SCIN (scinderin)
- PSMB9 (proteasome 20S subunit beta 9)
- LSM10 (LSM10, U7 small nuclear RNA associated)
- NXPE3 (neurexophilin and PC-esterase domain family member 3)
- SF3A1 (splicing factor 3a subunit 1)
- NFKBIB (NFKB inhibitor beta)
- CERS4 (ceramide synthase 4)
- ZNF446 (zinc finger protein 446)
- NUP62 (nucleoporin 62)
- TIMM50 (translocase of inner mitochondrial membrane 50)
- ATP5PB (ATP synthase peripheral stalk-membrane subunit b)
- AKAP5 (A-kinase anchoring protein 5)
- WEE1 (WEE1 G2 checkpoint kinase)
- PDE3A (phosphodiesterase 3A)
- MAGT1 (magnesium transporter 1)
- SMAGP (small cell adhesion glycoprotein)
- BTBD19 (BTB domain containing 19)

Weak evidence from PAR-CLIP, PMID 20371350 (1):
- SYNCRIP (synaptotagmin binding cytoplasmic RNA interacting protein)

Weak evidence from PAR-CLIP, PMID 21572407 (2):
ELMOD2 YAF2

Weak evidence from PAR-CLIP, PMID 22012620 (7):
ABCF1, HSPA4L, VKORC1L1, SLC4A1, RAVER2, LIMA1, PARVB

Weak evidence from PAR-CLIP, PMID 22100165 (2):
ZNF256, PLSCR1

Weak evidence from PAR-CLIP, PMID 23446348 (1):
- CDKN1B (cyclin dependent kinase inhibitor 1B)

Weak evidence from PAR-CLIP, PMID 23592263 (5):
- ZBTB39 (zinc finger and BTB domain containing 39)
- PIP4K2A (phosphatidylinositol-5-phosphate 4-kinase type 2 alpha)
- IGF2BP3 (insulin like growth factor 2 mRNA binding protein 3)
- PPP1R15B (protein phosphatase 1 regulatory subunit 15B)
- ZFYVE9 (zinc finger FYVE-type containing 9)

Weak evidence from PAR-CLIP, PMID 24398324 (2):
PCSK9, PTMA

Weak evidence from PAR-CLIP, PMID 26701625 (3):
KDM6B PPP1R14B ATP6V0E1

Weak evidence from PAR-CLIP, PMID 27292025 (17):
ALOX5AP AS3MT CCDC170 CISD2 COQ7 GALNT6 GRSF1 MOGAT3 NUDT3 PRPF38A PUS10 RPL10A SACK1F SEC14L4 SIGLEC6 ZNF154 ZNF713
